Thiamine diphosphate biosynthesis in Chlorobium chlorochromatii (strain CaD3)

Class: Cofactor biosynthesis

Member: Phosphomethylpyrimidine synthase, gene thiC (Cag_0382), UniProt Q3ATM0, EC 4.1.99.17
  5-amino-1-(5-phospho-beta-D-ribosyl)imidazole + S-adenosyl-L-methionine = 4-amino-2-methyl-5-(phosphooxymethyl)pyrimidine + CO + 5'-deoxyadenosine + formate + L-methionine + 3 H(+) [RHEA:24840]
  Cofactors: [4Fe-4S] cluster
  Evidence for the pathway: by sequence model
Member: Thiazole synthase, gene thiG (Cag_1267), UniProt Q3AR47, EC 2.8.1.10
  [ThiS sulfur-carrier protein]-C-terminal-Gly-aminoethanethioate + 2-iminoacetate + 1-deoxy-D-xylulose 5-phosphate = [ThiS sulfur-carrier protein]-C-terminal Gly-Gly + 2-[(2R,5Z)-2-carboxy-4-methylthiazol-5(2H)-ylidene]ethyl phosphate + 2 H2O + H(+) [RHEA:26297]
  Location: Cytoplasm
  Evidence for the pathway: by sequence model
